Curated chemical-gene interactions, Comparative Toxicogenomics Database
Organism: organism not stated

Interactions in context:
- ADA protein results in decreased amination of the compound (PMID 21138280)

Compound: 2'-deoxyadenosine (MeSH C058118)
